ZNRF2: pathway-derived functional interactions
Reactome functional interaction network. Organism: Homo sapiens.

- ZNRF2 acts on [catalysis, same complex, shared input] UBE2A.
- ZNRF2 acts on and is acted on by [catalysis, same complex, shared input] RPS27A, UBA52, UBB, UBC.
- ZNRF2 acts on and is acted on by [catalysis, shared input] BTRC, CCNF, CUL1, DTX3L, FBXL12, FBXL13, FBXL14, FBXL15, FBXL16, FBXL18, FBXL19, FBXL20, FBXL21P, FBXL22, FBXL3, FBXL4, FBXL5, FBXL7, FBXL8, FBXO10, FBXO11, FBXO15, FBXO17, FBXO2, FBXO21, FBXO22, FBXO27, FBXO30, FBXO31, FBXO32, FBXO4, FBXO40, FBXO41, FBXO44, FBXO6, FBXO7, FBXO9, FBXW10, FBXW11, FBXW12, FBXW2, FBXW4, FBXW5, FBXW7, FBXW8, FBXW9, HECTD2, HERC5, HERC6, HUWE1, LMO7, LONRF1, MIB2, MYLIP, NEDD4L, RBBP6, RBCK1, RBX1, RLIM, RNF114, RNF115, RNF144B, RNF19A, RNF19B, RNF213, RNF217, SIAH1, SIAH2, SKP1, SKP2, SMURF2, SPSB1, TRIM21, TRIM36, TRIM69, TRIP12, UBR2, UNKL, WSB1, ZNRF1.